3-aminobenzamide
Chlorocebus, Comparative Toxicogenomics Database, MeSH C025160

Effects on cell and tissue processes:
- [3-aminobenzamide co-treated with N-(oxo-5,6-dihydrophenanthridin-2-yl)-N,N-dimethylacetamide hydrochloride] results in decreased cell-cell adhesion, in Vero Cells (PMID 25332845)
- [[3-aminobenzamide co-treated with N-(oxo-5,6-dihydrophenanthridin-2-yl)-N,N-dimethylacetamide hydrochloride] results in decreased cell-cell adhesion] which results in decreased protein poly-ADP-ribosylation, in Vero Cells (PMID 25332845)
- [3-aminobenzamide co-treated with N-(oxo-5,6-dihydrophenanthridin-2-yl)-N,N-dimethylacetamide hydrochloride] results in decreased protein poly-ADP-ribosylation, in Vero Cells, Adherens Junctions (PMID 25332845)
